Hallmarks of AD, progression of the disease and mitochondrial dysfunction
Signaling pathway cross talk in Alzheimer’s disease. Juan A Godoy, et al. Cell Commun Signal. 2014;12:23-23. PMC3977891, F1

Hallmarks of AD, progression of the disease and mitochondrial dysfunction. A: The diagram shows the hallmarks in AD. B: The multiple pathogenic mechanisms contributing to the pathological hallmarks of AD consist of increased of ROS production, Aβ-induced mitochondrial dysfunction, and apoptosis due to impairment of mitochondrial Ca2+ handling ability, altered Ca2+ homeostasis, increased mitochondrial permeability transition pore opening, and promotion of cytochrome c release. Aβ inhibits protein import inside the mitochondria. APP also alters Ca2+ homeostasis leading to apoptosis. Mitochondrial DNA mutations and mitochondrial DNA damage are also involved in the pathogenesis of AD, and are associated with synaptic and neuronal loss, amyloid plaques, and NFTs. Perturbed cerebral energy metabolism plays a central role in multiple pathogenic cascades of AD. Abbreviations: AD, Alzheimer’s disease; Ca2+, calcium; Mptp, mitochondrial permeability transition pore; ROS, reactive oxygen species.
